Target: PHF20L1
Organism: Homo sapiens
Identifier: A8MW92
Protein name: PHD finger protein 20-like protein 1

Regulation collected from pathway and interaction resources:
1. AR (Androgen receptor) regulates transcription of PHF20L1 [HTRIdb; PMID 20610535]
2. E2F4 (Transcription factor E2F4) regulates transcription of PHF20L1 [HTRIdb; PMID 17531812]
3. FOXP3 (Forkhead box protein P3) regulates transcription of PHF20L1 [HTRIdb; PMID 20554955]
4. Binding partners, no direction known: H3C3 [DOMINO, Lit-BM-17, SPIKE; PMID 16415788]; H4C6 [DOMINO, Lit-BM-17, SPIKE; PMID 16415788]

Intercellular roles and location: intracellular